Reaction: D-glucose (MNXM1364061) + (E)-cinnamic acid methyl ester (MNXM1372118) = 1-O-(trans-cinnamoyl)-beta-D-glucose (MNXM1616) + methanol (MNXM729799)
Mass and charge balanced.
Compounds:
- D-glucose (MNXM1364061; chebi:4167), C6H12O6, charge 0, SMILES OC[C@H]1OC(O)[C@H](O)[C@@H](O)[C@@H]1O
- (E)-cinnamic acid methyl ester (MNXM1372118; chebi:194138), C10H10O2, charge 0, SMILES COC(=O)/C=C/C1=CC=CC=C1
- 1-O-(trans-cinnamoyl)-beta-D-glucose (MNXM1616; chebi:16279), C15H18O7, charge 0, SMILES O=C(/C=C/C1=CC=CC=C1)O[C@@H]1O[C@H](CO)[C@@H](O)[C@H](O)[C@H]1O
- methanol (MNXM729799; chebi:17790), CH4O, charge 0, SMILES [H]OC([H])([H])[H]

The same reaction in each source database:
- KEGG: trans-Cinnamoyl beta-D-glucoside + Methanol <=> Methyl cinnamate + D-Glucose
- ModelSEED: Methanol + trans-Cinnamoyl beta-D-glucoside = D-Glucose + Methyl cinnamate

Names: 1-O-trans-cinnamoyl-beta-D-glucopyranose:alcohol O-cinnamoyltransferase; 1-O-trans-Cinnamoyl-beta-D-glucopyranose:alcohol O-cinnamoyltransferase; R04409; alcohol O-cinnamoyltransferase
EC numbers: 2.3.1.152 (alcohol O-cinnamoyltransferase)
Source identifiers: KEGG R04409, ModelSEED rxn06683
MetaNetX MNXR108872
